MNXR187976: reaction in the MetaNetX namespace

Reaction: diphosphate (MNXM11) + AMP (MNXM728294) + O-[S-(L-arginyl)pantetheine-4'-phosphoryl]serine residue (MNXM743470) = ATP (MNXM3) + L-arginine (MNXM739527) + ACP (MNXM740696)
Not balanced or not checked.
Compounds:
- diphosphate (MNXM11; chebi:33019), HO7P2, charge -3, SMILES [H]OP(=O)([O-])OP(=O)([O-])[O-]
- AMP (MNXM728294; chebi:456215), C10H12N5O7P, charge -2, SMILES NC1=NC=NC2=C1N=CN2[C@@H]1O[C@H](COP(=O)([O-])[O-])[C@@H](O)[C@H]1O
- O-[S-(L-arginyl)pantetheine-4'-phosphoryl]serine residue (MNXM743470; chebi:144966), C20H39N7O9PS*2, charge 1, SMILES [*]N[C@@H](COP(=O)([O-])OCC(C)(C)[C@@H](O)C(=O)NCCC(=O)NCCSC(=O)[C@@H]([NH3+])CCCNC(N)=[NH2+])C([*])=O
- ATP (MNXM3; chebi:30616), C10H12N5O13P3, charge -4, SMILES NC1=NC=NC2=C1N=CN2[C@@H]1O[C@H](COP(=O)([O-])OP(=O)([O-])OP(=O)([O-])[O-])[C@@H](O)[C@H]1O
- L-arginine (MNXM739527; chebi:32682), C6H15N4O2, charge 1, SMILES NC(=[NH2+])NCCC[C@H]([NH3+])C(=O)[O-]
- ACP (MNXM740696; seedM:cpd11493)
EC numbers: 6.2.1.aj

The same reaction in each source database:
- ModelSEED rxn48395: ATP + L-Arginine + ACP = PPi + AMP + L-arginyl-arginyl-carrier-proteins
